An enzyme class
Reactions measured:
- H2O + O2 + Glyoxylate <-> H2O2 + Oxalate

EC 1.2.3.5, glyoxylate oxidase (SABIO-RK enzyme)
Other names: glyoxylate:oxygen oxidoreductase
Class: Oxidoreductases > Acting on the aldehyde or oxo group of donors > With oxygen as acceptor